Tannerella forsythia infection-induced calvarial bone and soft tissue transcriptional profiles.
Tannerella forsythia infection-induced calvarial bone and soft tissue transcriptional profiles. V. Bakthavatchalu, et al. Mol Oral Microbiol. ;25(5):317-330. PMC3407412, F5

Focal adhesion pathway containing genes differentially regulated by Tannerella forsythia in calvarial bone compared with sham-infected controls at P ≤ 0.05, adapted from PATHWAY EXPRESS and using the Kyoto Encyclopedia of Genes and Genomes nomenclature. Red indicates induction, blue indicates repression, and green indicates no change in gene expression. An arrow indicates a molecular interaction resulting in extracellular matrix-receptor interaction, cytokine–cytokine receptor interaction, regulation of actin cytoskeleton, cell proliferation, cell cycle, and three signaling pathway systems (phosphatidyl inositol, mitogen-activated protein kinase, Wnt).

Candidate Homo sapiens genes, from OCR of the figure and alias matching: RHOA, VASP, ILK, PTEN, SHE, BAD
